5'-ketoaverantin (cpd22586) in ModelSEED biochemistry

formula C20H18O8, charge 0, mass 386.0; SMILES CC(=O)CCC[C@H](O)c1c(O)cc2c(c1O)C(=O)c1c(O)cc(O)cc1C2=O; InChIKey JJDSVOQKAOJVOK-LBPRGKRZSA-N

Synonyms: (S)-5'-oxoaverantin; 1,3,6,8-Tetrahydroxy-2-[(1S)-1-hydroxy-5-oxohexyl]anthracene-9,10-dione; 4,5,7-trihydroxy-6-[(1S)-1-hydroxy-5-oxohexyl]-9,10-dioxo-9,10-dihydroanthracen-2-olate; 5'-Oxoaverantin; 5'-oxoaverantin

KEGG C20502; MetaCyc CPD-10166; ChEBI 77933

Formed in:
- NAD + (1'S,5'S)-hydroxyaverantin <=> NADH + H+ + 5'-ketoaverantin (rxn25609, EC 1.1.1.352)
- NAD + (1'S,5'R)-hydroxyaverantin <=> NADH + H+ + 5'-ketoaverantin (rxn25610, EC 1.1.1.352)
- NAD + (1'S,5'R)-5'-Hydroxyaverantin <=> NADH + H+ + 5'-ketoaverantin (rxn40145)
Consumed in:
- 5'-ketoaverantin <=> H2O + (1'S,5'S)-averufin (rxn25611, EC 4.2.1.142)